Pathway figure: LEARNING CYCLIC SIGNALING PATHWAY STRUCTURES WHILE MINIMIZING DATA REQUIREMENTS
Paper: LEARNING CYCLIC SIGNALING PATHWAY STRUCTURES WHILE MINIMIZING DATA REQUIREMENTS. K. SACHS, et al. Pac Symp Biocomput. :63-74. PMC4230695, Figure 2

Caption: BN results are shown on the left, GBN results on the right. Broken arrows are noncausal. Missed edges are not indicated; the BN model misses 2 edges and shifts the Erk → Grb2Sos edge to Erkp, the GBN model misses no edges but shifts the Erk → Grb2Sos edge as well.
